Relations of Homo sapiens MOCOS in Comparative Toxicogenomics Database, through Pathway Commons
This database curates links between chemicals and genes. Its gene-to-gene pairs are inferred by rule, often only because both genes are linked to the same chemical, so the cited papers may not show a direct effect.

MOCOS changes the state of DMD [PMID 23259153, 29935280]; TP53 [PMID 22010212, 29935280].
MOCOS controls consumption of azathioprine [PMID 29935280]; mercaptopurine [PMID 29935280].
MOCOS controls production of 6-Thiourate [PMID 29935280]; tioguanine [PMID 29935280].
MOCOS has its expression controlled by NOG [PMID 27188386]; TGFB1 [PMID 30165855].
MOCOS has its state changed by AQP7 [PMID 11972053, 32406909]; AQP9 [PMID 11972053, 19341753, 32406909]; AS3MT [PMID 28537708, 32406909]; CTSL [PMID 23968587, 32406909]; GSTO1 [PMID 16930657, 32406909]; PNP [PMID 12928150, 19248796, 32406909]; SLCO1B1 [PMID 16479312, 32406909].
MOCOS is affected by (+)-catechin [PMID 24763279]; (-)-epigallocatechin 3-gallate [PMID 22079256]; 1-nitropyrene [PMID 19041380]; 17beta-estradiol [PMID 30165855, 31614463]; 2,3,7,8-tetrachlorodibenzodioxine [PMID 18796159, 20106945, 21632981, 26238291, 28922406]; 8-Br-cAMP [PMID 22079614]; Arsenic Trioxide [PMID 20458559]; Copper [PMID 20971185]; Didecyldimethylammonium [PMID 32763356]; N(alpha)-methyl-L-tryptophan [PMID 31054353]; N-methyl-4-phenylpyridinium [PMID 24810058]; arsenite(3-) [PMID 32406909]; benzo[a]pyrene [PMID 19770486, 21569818, 22228805, 22316170, 26238291, 27901495]; bisphenol A [PMID 25181051, 29275510, 30816183, 30903817, 32528016, 33376534 and 2 more]; butan-1-ol [PMID 29432896]; caffeine [PMID 35688186]; carbamazepine [PMID 25979313]; chromium(6+) [PMID 30690063]; cisplatin [PMID 27392435]; copper(II) sulfate [PMID 19549813]; cyclosporin A [PMID 20106945, 25562108, 27989131]; disodium selenite [PMID 18175754]; dorsomorphin [PMID 27188386]; entinostat [PMID 26272509, 27188386]; isotretinoin [PMID 20436886].
MOCOS is affected by lucanthone [PMID 21148553]; perfluorohexanesulfonic acid [PMID 25812627]; perfluorononanoic acid [PMID 25812627, 32588087]; phenylmercury acetate [PMID 27188386]; potassium chromate [PMID 22079256, 22714537]; quercetin [PMID 21632981]; silicon dioxide [PMID 25351596]; sunitinib [PMID 31533062]; temozolomide [PMID 31758290]; trichostatin A [PMID 24935251]; triclosan [PMID 30510588]; valproic acid [PMID 23179753, 24383497, 26272509, 27188386].
MOCOS is in a complex with G3BP1.